Data on one enzyme class from the literature (BRENDA)
Reaction: 10-Hydroxydecanoate + NAD+ = 10-Oxodecanoate + NADH + H+

Mitz, M.A.; Heinrikson, R.L. Omega-hydroxy fatty acid dehydrogenase (1961), Biochim. Biophys. Acta, 46, 45-50.
Organisms: Equus caballus, Oryctolagus cuniculus, Ovis aries, Rattus norvegicus, Sus scrofa
Substrates and products: 10-hydroxydecanoate + NAD+ -> 10-oxodecanoate + NADH [Rattus norvegicus, Oryctolagus cuniculus, Ovis aries, Equus caballus]; 10-hydroxydecanoate + NAD+ <=> 10-oxodecanoate + NADH (best substrate) [Sus scrofa]; 11-hydroxyundecanoate + NAD+ -> 11-oxoundecanoate + NADH [Rattus norvegicus, Oryctolagus cuniculus, Ovis aries, Equus caballus]; 11-hydroxyundecanoate + NAD+ -> 11-oxoundecanoate + NADH (oxidation at 89% the rate of 10-hydroxydecanoic acid) [Sus scrofa]; 9-hydroxynonanoate + NAD+ -> 9-oxononanoate + NADH [Rattus norvegicus, Oryctolagus cuniculus, Ovis aries, Equus caballus]; 9-hydroxynonanoate + NAD+ -> 9-oxononanoate + NADH (oxidation at 51% the rate of 10-hydroxydecanoic acid) [Sus scrofa]; C1- to C4- or C18-omega-hydroxy acids, primary alcohols with or without functional groups, i.e. amino, carboxy or a second hydroxyl, or secondary fatty acid alcohols are not oxidized [Rattus norvegicus, Sus scrofa, Oryctolagus cuniculus, Ovis aries, Equus caballus]
Cofactors: NAD+ (cannot be replaced by NADP+) [Rattus norvegicus, Sus scrofa, Oryctolagus cuniculus, Ovis aries, Equus caballus]
KM: 0.066 mM for NAD+ [Sus scrofa]; 0.08 mM for 11-Hydroxyundecanoate [Sus scrofa]; 0.125 mM for 10-Hydroxydecanoate [Sus scrofa]; 40 mM for 9-Hydroxynonanoate [Sus scrofa]
Specific activity: 223, units defined as change in optical density at 340 nm of 0.001/min [Sus scrofa]
Localisation: cytoplasm [Rattus norvegicus, Sus scrofa, Oryctolagus cuniculus, Ovis aries, Equus caballus]
Source tissue: heart [Sus scrofa]; kidney [Sus scrofa]; liver [Rattus norvegicus, Sus scrofa, Oryctolagus cuniculus, Ovis aries, Equus caballus]
pH optimum: 10 [Sus scrofa]
pH range: 9-11 (about half-maximal activity at pH 9.0 and 11.0) [Sus scrofa]
Temperature optimum: 37 °C (assay at) [Rattus norvegicus, Sus scrofa, Oryctolagus cuniculus, Ovis aries, Equus caballus]
Storage: 4°C, crude extract stable for a week [Sus scrofa]

Enzyme: EC 1.1.1.66: omega-hydroxydecanoate dehydrogenase.
Class: Oxidoreductases > Acting on the CH-OH group of donors > With NAD+ or NADP+ as acceptor
Synonyms: dehydrogenase, omega-hydroxydecanoate